Gravitropism under normal or artificial gravity environments

Organism: Oryza sativa
Source: Plant Reactome R-OSA-9826798; GO: gravitropism (GO:0009630)

Gravitropism is a coordinated process of differential growth by a plant in response to gravity that shapes plant architecture and helps to anchor roots to the ground and development of upper-ground parts, including shoots, leaves, flowers, fruits, etc. Gravity usually refers to the natural gravity present in the Earth's environment. The "artificial gravity" or "microgravity” environments refer to the altered gravity environments on space experimental stations and space flights.

Parent pathway: Responses to stimuli: abiotic stimuli and stresses
Sub-pathways:
- Regulation of seed germination and coleoptile growth under submergence and normal gravity environment
- Root gravitropism
- Shoot gravitropism: development, growth, and architecture of shoot in response to gravity

Genes (sub-pathways included) (199): A0A0P0XGC2, ACT1, ACT3, ACT7, AGPL1, AGPL2, AGPL3, AGPL4, AGPS1, AGPS2, APG, APX1, APX4, Act, BHLH6, BRXL1, BRXL2, BZR1, BZR2, BZR4, CCD7, CCD8A, CCD8B, CKX3, COMT, CPK13, CPK3, CPK5, CYP714D1, D14, D27, D3, D53, DREB1G, DREB1I, EXPA19, EXPA20, EXPA3, EXPA33, EXPB5, FH5, GI, HOX1, HOX12, HOX28, HSFA2D, HSFB4A, ILI2, ISA1, ISA2, ISA3, LA1, LIC, LOC4331667, LOC4331668, LOC4338278, LOC4339426, LOC4343793, LOC4352439, LOC_Os01g50520, LOC_Os01g50530, LOC_Os01g50570, LOC_Os01g50580, MADS57, MPH1, MYB2, NAC077, NCED1, NH5.2, ONAC106, OS11G0122800, OSERF32, OSERF67, OSH1, OSH15, OSH71, OSWRKY16, OSWRKY74, Os01g0125600, Os01g0141000, Os01g0159300, Os01g0192000, Os01g0246700, Os01g0285300, Os01g0326000, Os01g0643300, Os01g0701500, Os01g0720600, Os01g0802700, Os01g0856900, Os01g0964133, Os02g0202400, Os02g0221900, Os02g0579000, Os02g0641300, Os02g0646200, Os02g0676800, Os02g0713700, Os02g0743400, Os02g0764700, Os02g0828900, Os03g0188400, Os03g0321700, Os03g0341000, Os03g0622100, Os03g0712700, Os03g0776000, Os04g0612500, Os04g0624600, Os05g0106600, Os05g0140100, Os05g0361700, Os05g0438800, Os05g0474800, Os05g0494100, Os05g0497500, Os05g0513100, Os05g0576900, Os05g0583000, Os05g0589400, Os06g0115400, Os06g0143000, Os06g0232300, Os06g0256500, Os06g0264200, Os06g0367100, Os06g0476200, Os07g0104500, Os07g0153600, Os07g0412100, Os07g0447800, Os07g0523600, Os08g0187800, Os08g0474000, Os08g0529000, Os09g0505400, Os10g0189100, Os10g0456800, Os11g0111800, Os11g0137000, Os12g0111400, Os12g0113700, Os12g0163700, Os12g0204500, Os12g0514600, Os12g0541300, OsMYB48, OsMYB55/OsPL, OsPRX105, OsPRX120, OsPUL, OsRBOH5, OsSBE4, PCF8, PHYB, PIL15, PIN1D, PIN2, PIN8, Q0D3I7, RBE3, RBOHA, RBOHE, RBOHF, RBOHG, RBOHH, SAP1, SAUR39, SBE1, SODA, SODCC1, SODCC2, SODCP, SPL14, SS1, SSII-1, SSII-2, SSII-3, SSIIIA, Sub1B, TAC1, TB1, TIFY6A, TPR1, TPR2, TPR3, TULP5, UBC5A, UBC5B, VLN2, WAXY, WOX6, WRKY24, WRKY71, YAB6, YSL15, ZFP36, cap2, pgi
Oryza sativa Indica Group genes: LPA1, Sub1A